The effects of CT truncation on Env expression on cell surfaces, virions, and extracellular vesicles
Characterization of full-length and cytoplasmic tail-truncated envelope glycoproteins incorporated into human immunodeficiency virus (HIV-1) virions and virus-like particles. Saumya Anang, et al. J Virol. 2025 Dec;99(12). PMC12724204, F9

Summary of the effects of CT truncation on Env expression on cell surfaces, virions, and extracellular vesicles. Two pathways by which HIV-1 Envs synthesized in the endoplasmic reticulum (ER) traffic to the cell membrane are depicted: (i) Envs in the conventional secretory pathway pass through the Golgi complex, where most Envs are cleaved, modified by complex glycans, and potentially able to be incorporated into virions; and (ii) Envs in the unconventional secretory pathway bypass the Golgi, are uncleaved, and are largely excluded from virions (11). The effects of CT truncation (L748STOP) on the levels and cleavage of Envs on cell surfaces, extracellular vesicles (EVs), and pseudovirus VLPs and virions are illustrated. Cleaved Envs are shown in green, and uncleaved Envs in red. The CT is depicted on the full-length Envs. The results obtained in transiently expressing HEK 293T cells and in stably expressing A549 cells are summarized

Candidate Homo sapiens genes, from OCR of the figure and alias matching: EPHA3, ERVW-1, ERVK-20, ERVK-18, ERVK-32, VHLL, DEFA5
